cis-zeatin O-glucosyltransferase
KEGG ortholog K13495
Symbol: CISZOG
EC: 2.4.1.215

## Reactions catalysed
- UDP-glucose + cis-Zeatin <=> UDP + O-beta-D-Glucopyranosyl-cis-zeatin (R07260)

## Pathways
- Zeatin biosynthesis (map00908)
- Biosynthesis of secondary metabolites (map01110)

## Functional classification
- Enzymes > 2. Transferases > 2.4  Glycosyltransferases > 2.4.1  Hexosyltransferases > 2.4.1.215  cis-zeatin O-beta-D-glucosyltransferase

## Genes in model organisms
- Oryza sativa japonica (Japanese rice): 4336629, 4336630, 4336681, 4336683, 4344176

## Cross-references
- GO: 0050502
- CAZy: GT1

## References
- Veach YK et al. O-glucosylation of cis-zeatin in maize. Characterization of genes, enzymes, and endogenous cytokinins. Plant Physiol 131:1374-80 (2003) doi:10.1104/pp.017210
